Phospholipase A2
Organism: Homo sapiens
Source: UniProt family, family

Members (12):
1. OC90, PLA2G10, PLA2G12A, PLA2G12B, PLA2G1B, PLA2G2A, PLA2G2C, PLA2G2D, PLA2G2E, PLA2G2F, PLA2G3, PLA2G5